Spondyloepiphyseal dysplasia, sensorineural hearing loss, impaired intellectual development, and Leber congenital amaurosis
KEGG disease H02950
Category: Congenital malformation

Spondyloepiphyseal dysplasia, sensorineural hearing loss, impaired intellectual development, and Leber congenital amaurosis (SHILCA) is a novel autosomal recessive multiple systemic disorder. It has been reported that mutations in NMNAT1 cause this disease. NMNAT1 plays a key role in the biosynthesis of nicotinamide adenine dinucleotide (NAD).

## Genes
NMNAT1 (nicotinamide nucleotide adenylyltransferase 1)

## Classification
Human diseases in ICD-11 classification > 20 Developmental anomalies > Multiple developmental anomalies or syndromes > LD2F  Syndromes with multiple structural anomalies, without predominant body system involvement

## Cross-references
ICD-11: LD2F.Y
OMIM: 619260

## References
Abad-Morales V et al. New Insights on the Genetic Basis Underlying SHILCA Syndrome: Characterization of the NMNAT1 Pathological Alterations Due to Compound Heterozygous Mutations and  Identification of a Novel Alternative Isoform. Int J Mol Sci 22:ijms22052262 (2021) doi:10.3390/ijms22052262
Bedoni N et al. An Alu-mediated duplication in NMNAT1, involved in NAD biosynthesis, causes a novel syndrome, SHILCA, affecting multiple tissues and organs. Hum Mol Genet 29:2250-2260 (2020) doi:10.1093/hmg/ddaa112
